PPP2CB (protein phosphatase 2 catalytic subunit beta)
Homo sapiens, CollecTRI2

Regulator class: other regulator or complex
Content: signed links from curated resources and from text mining of abstracts (ExTRI2); counts in brackets are statements of an increase or a decrease

Repressed targets (4):
- CCL2 (C-C motif chemokine ligand 2): GOA
- CCL5 (C-C motif chemokine ligand 5): GOA
- IL6 (interleukin 6): GOA
- RELA (RELA proto-oncogene, NF-kB subunit): GOA
